HER2: pathway-derived functional interactions
Reactome functional interaction network. Organism: Homo sapiens.

- HER2 acts on [activation] GRB2, JAK2, PRKCA, PRKCB, SHC1.
- HER2 is acted on by [activation] ADAM17.
- HER2 is functionally linked, without direction, to [same complex] C-ERBB-3, EGFR, ERBB4, NRG2, NRG3, NRG4.
- HER2 is functionally linked, without direction, to [shared input] CSK.